Fatty acid biosynthesis in Chloroherpeton thalassium (strain ATCC 35110 / GB-78)

Class: Lipid metabolism

Member: Acyl carrier protein, gene acpP (Ctha_1560), UniProt B3QS74
  Location: Cytoplasm
  Function: Carrier of the growing fatty acid chain in fatty acid biosynthesis.
  Evidence for the pathway: by sequence model
